mothers against decapentaplegic homolog 2
KEGG ortholog K04500
Symbol: SMAD2

## Pathways
  Cell cycle (map04110)
  Endocytosis (map04144)
  Cellular senescence (map04218)
  TGF-beta signaling pathway (map04350)
  Apelin signaling pathway (map04371)
  Hippo signaling pathway (map04390)
  Signaling pathways regulating pluripotency of stem cells (map04550)
  Th17 cell differentiation (map04659)
  map04900 (map04900)
  Relaxin signaling pathway (map04926)
  AGE-RAGE signaling pathway in diabetic complications (map04933)
  Chagas disease (map05142)
  Human T-cell leukemia virus 1 infection (map05166)
  Pathways in cancer (map05200)
  Proteoglycans in cancer (map05205)
  Colorectal cancer (map05210)
  Pancreatic cancer (map05212)
  Hepatocellular carcinoma (map05225)
  Gastric cancer (map05226)
  Inflammatory bowel disease (map05321)
  Diabetic cardiomyopathy (map05415)

## Diseases
  Colorectal cancer (H00020)
  Loeys-Dietz syndrome (H00800)
  Congenital heart defects, multiple type (H02199)

## Genes in model organisms
  Homo sapiens (human): SMAD2, SMAD3
  Mus musculus (house mouse): Smad2, Smad3
  Rattus norvegicus (rat): Smad2
  Danio rerio (zebrafish): smad2

## Cross-references
  GO: 0070410

## References
  Eppert K et al. MADR2 maps to 18q21 and encodes a TGFbeta-regulated MAD-related protein that is functionally mutated in colorectal carcinoma. Cell 86:543-52 (1996) PMID:8752209
